EC 4.1.1.48: indole-3-glycerol-phosphate synthase (BRENDA) (part 1 of 3)
Reaction: 1-(2-carboxyphenylamino)-1-deoxy-D-ribulose 5-phosphate = 1-C-(indol-3-yl)glycerol 3-phosphate + CO2 + H2O
Class: Lyases > Carbon-carbon lyases > Carboxy-lyases
Synonyms: eIGPS, IGP synthase, IGPS, indole-3-glycerol phosphate synthase, Indole-3-glycerol phosphate synthetase, Indole-3-glycerol-phosphate synthase, indole-3-glycerolphosphate synthase, Indole-3-glycerophosphate synthase, Indoleglycerol phosphate synthase, Indoleglycerol phosphate synthetase, Indoleglycerolphosphate synthetase, InGP synthase, InGP synthetase, InGPS, mIGPS, MtIGPS, Phosphoribosylanthranilate isomerase-indoleglycerol phosphate synthetase, Pk-trpC, PRAI, PRAI-InGPS, sIGPS, Synthase, indole-3-glycerol phosphate, TrpC
BRENDA pathways: tryptophan metabolism
KEGG pathways: Biosynthesis of secondary metabolites; Phenylalanine, tyrosine and tryptophan biosynthesis
MetaCyc pathways: L-tryptophan biosynthesis

Protein in Saccharolobus solfataricus: studied in [Stehlin 1997, Andreotti 1997, Andreotti 1994, Kn๖chel 1996, Forsyth 2002, Gu 2007a, Merz 2000, Zaccardi 2014]; trpC (Q06121) [Hennig 1995, Hennig 2002, Schneider 2005, Mazumder-Shivakumar 2004a, Mazumder-Shivakumar 2004b, Gu 2007b, Schlee 2012, Zaccardi 2013, Schlee 2018, O'Rourke 2016]
Reaction and mechanism in Saccharolobus solfataricus: 1-(2-carboxyphenylamino)-1-deoxy-D-ribulose 5-phosphate = 1-C-(indol-3-yl)glycerol 3-phosphate + CO2 + H2O (mechanism, structures of two putative catalytic intermediates) [Hennig 2002]; 1-(2-carboxyphenylamino)-1-deoxy-D-ribulose 5-phosphate = 1-C-(indol-3-yl)glycerol 3-phosphate + CO2 + H2O (molecular dynamics simulation study of the enzyme-substrate complex at room temperature and at 110°C. Relative specific activity increases 4200fold up to 110°C. Active site residues K53 and K110 control the binding of substrate in the favorable orientation for the general acid-catalyzed intramolecular ring formation reaction) [Mazumder-Shivakumar 2004a]; 1-(2-carboxyphenylamino)-1-deoxy-D-ribulose 5-phosphate = 1-C-(indol-3-yl)glycerol 3-phosphate + CO2 + H2O (molecular dynamics study at different temperatures. K110 is the general acid, E210 the general base. At higher temperature, the enzyme-substrate electrostatic interaction favors the binding of the substrate in near attack conformation, at lower temperature, the substrate is bound in nonreactive conformation) [Mazumder-Shivakumar 2004b]
Natural substrates and products in Saccharolobus solfataricus: 1-(2-carboxyphenylamino)-1-deoxy-D-ribulose 5-phosphate -> 1-C-(indol-3-yl)glycerol 3-phosphate + CO2 + H2O (the enzyme is involved in tryptophan biosynthesis) [Schlee 2012]; 1-(2-carboxyphenylamino)-1-deoxy-D-ribulose 5-phosphate -> 1-C-(indol-3-yl)glycerol 3-phosphate + CO2 + H2O (tryptophan biosynthetic enzyme) [Zaccardi 2014]
Substrates and products in Saccharolobus solfataricus: 1-(2-Carboxyphenylamino)-1-deoxy-D-ribulose-5-phosphate -> 1-(3-Indolyl)glycerol-3-phosphate + CO2 + H2O [Stehlin 1997, Andreotti 1997, Andreotti 1994, Kn๖chel 1996, Hennig 1995, Schneider 2005, Gu 2007b]; 1-(2-carboxyphenylamino)-1-deoxy-D-ribulose 5-phosphate -> 1-C-(indol-3-yl)glycerol 3-phosphate + CO2 + H2O [Hennig 1995, Zaccardi 2014]; 1-(2-carboxyphenylamino)-1-deoxy-D-ribulose 5-phosphate -> 1-C-(indol-3-yl)glycerol 3-phosphate + CO2 + H2O (elucidation of the kinetic reaction mechanism, importance of flexible active loops for substrate binding and catalysis by the enzyme, product release is the rate-limiting step of the overall reaction) [Schlee 2012]; 1-(2-carboxyphenylamino)-1-deoxy-D-ribulose-5-phosphate -> indoleglycerol phosphate + CO2 + H2O [Merz 2000]; 1-(2-carboxyphenylamino)-1-deoxy-D-ribulose 5-phosphate -> 1-C-(indol-3-yl)glycerol 3-phosphate + CO2 + H2O (Lys53 acts as the general acid in the dehydration step of the reaction) [Zaccardi 2013]; 1-(2-carboxyphenylamino)-1-deoxy-D-ribulose 5-phosphate -> 1-(3-indolyl)glycerol-3-phosphate + CO2 + H2O [Schlee 2018]; a different degree of loop mobility correlates with different rate-limiting steps in the catalytic mechanism. Both the application of activating mutations and temperature increase lead to a net increase in the catalytic turnover number due to acceleration of the product release rate relative to the chemical transformation steps [Schlee 2018]
KM in Saccharolobus solfataricus: 0.000045 mM for 1-(2-carboxyphenylamino)-1-deoxy-D-ribulose-5-phosphate (wild-type enzyme) [Stehlin 1997]; 0.0099 mM for 1-(2-carboxyphenylamino)-1-deoxy-D-ribulose-5-phosphate (truncated mutant) [Stehlin 1997]; 0.0026 mM for 1-(2-carboxyphenylamino)-1-deoxy-D-ribulose-5-phosphate (at 60°C) [Andreotti 1994]; 0.045 mM for 1-(2-carboxyphenylamino)-1-deoxy-D-ribulose 5-phosphate (pH 7.5, 25°C) [Hennig 1995]; 0.00009 mM for 1-(2-carboxyphenylamino)-1-deoxy-D-ribulose-5-phosphate (wild-type, pH 7.5, 25°C) [Schneider 2005]; 0.0099 mM for 1-(2-carboxyphenylamino)-1-deoxy-D-ribulose-5-phosphate (N-terminal deletion mutant lacking 26 amino acids, pH 7.5, 25°C) [Schneider 2005]; 0.000045 mM for 1-(2-carboxyphenylamino)-1-deoxy-D-ribulose 5-phosphate (pH 7.5, 25°C, mutant enzyme R18C labeled with the fluorescent dye Alexa Fluor 555) [Schlee 2012]; 0.000046 mM for 1-(2-carboxyphenylamino)-1-deoxy-D-ribulose 5-phosphate (pH 7.5, 25°C, mutant enzyme D61C labeled with the fluorescent dye PyMPO) [Schlee 2012]; 0.00005 mM for 1-(2-carboxyphenylamino)-1-deoxy-D-ribulose 5-phosphate (pH 7.5, 25°C, mutant enzyme R18C labeled with the fluorescent dye PyMPO) [Schlee 2012]; 0.000051 mM for 1-(2-carboxyphenylamino)-1-deoxy-D-ribulose 5-phosphate (pH 7.5, 25°C, wild-type enzyme) [Schlee 2012]; 0.000109 mM for 1-(2-carboxyphenylamino)-1-deoxy-D-ribulose 5-phosphate (pH 7.5, 25°C, mutant enzyme D61C labeled with the fluorescent dye Alexa Fluor 555) [Schlee 2012]; 0.00004 mM for 1-(2-carboxyphenylamino)-1-deoxy-D-ribulose-5-phosphate (pH 7.5, 25°C, wild-type enzyme) [Merz 2000]; 0.00005 mM for 1-(2-carboxyphenylamino)-1-deoxy-D-ribulose-5-phosphate (pH 7.5, 37°C, wild-type enzyme) [Merz 2000]; 0.00005 mM for 1-(2-carboxyphenylamino)-1-deoxy-D-ribulose-5-phosphate (pH 7.5, 37°C, mutant enzyme P2S) [Merz 2000]; 0.00005 mM for 1-(2-carboxyphenylamino)-1-deoxy-D-ribulose-5-phosphate (pH 7.5, 60°C, wild-type enzyme) [Merz 2000]; 0.0004 mM for 1-(2-carboxyphenylamino)-1-deoxy-D-ribulose-5-phosphate (pH 7.5, 37°C, mutant enzyme F246S) [Merz 2000]; 0.00042 mM for 1-(2-carboxyphenylamino)-1-deoxy-D-ribulose-5-phosphate (pH 7.5, 25°C, mutant enzyme P2S/F246S) [Merz 2000]; 0.0056 mM for 1-(2-carboxyphenylamino)-1-deoxy-D-ribulose-5-phosphate (pH 7.5, 37°C, mutant enzyme G212E) [Merz 2000]; 0.0109 mM for 1-(2-carboxyphenylamino)-1-deoxy-D-ribulose-5-phosphate (pH 7.5, 25°C, mutant enzyme P2S/G212E) [Merz 2000]; 0.000013 mM for 1-(2-carboxyphenylamino)-1-deoxy-D-ribulose 5-phosphate (pH 7.5, 75°C, mutant enzyme E51Q) [Zaccardi 2013]
KM in Saccharolobus solfataricus: 0.000044 mM for 1-(2-carboxyphenylamino)-1-deoxy-D-ribulose 5-phosphate (pH 7.5, 75°C, wild-type enzyme) [Zaccardi 2013]; 0.000386 mM for 1-(2-carboxyphenylamino)-1-deoxy-D-ribulose 5-phosphate (pH 7.5, 75°C, mutant enzyme E210Q) [Zaccardi 2013]; 0.00106 mM for 1-(2-carboxyphenylamino)-1-deoxy-D-ribulose 5-phosphate (pH 7.5, 75°C, mutant enzyme R182A) [Zaccardi 2013]; 0.00244 mM for 1-(2-carboxyphenylamino)-1-deoxy-D-ribulose 5-phosphate (pH 7.5, 75°C, mutant enzyme K53R) [Zaccardi 2013]; 0.000023 mM for 1-(2-carboxyphenylamino)-1-deoxy-D-ribulose 5-phosphate (pH 7.0, 37°C, mutant enzyme R54A/N90Q) [Zaccardi 2014]; 0.000036 mM for 1-(2-carboxyphenylamino)-1-deoxy-D-ribulose 5-phosphate (pH 7.0, 25°C, mutant enzyme N90A) [Zaccardi 2014]; 0.000044 mM for 1-(2-carboxyphenylamino)-1-deoxy-D-ribulose 5-phosphate (pH 7.0, 75°C, wild-type enzyme) [Zaccardi 2014]; 0.000074 mM for 1-(2-carboxyphenylamino)-1-deoxy-D-ribulose 5-phosphate (pH 7.0, 25°C, wild-type enzyme) [Zaccardi 2014]; 0.000074 mM for 1-(2-carboxyphenylamino)-1-deoxy-D-ribulose 5-phosphate (pH 7.0, 37°C, mutant enzyme N90A) [Zaccardi 2014]; 0.000074 mM for 1-(2-carboxyphenylamino)-1-deoxy-D-ribulose 5-phosphate (pH 7.0, 75°C, mutant enzyme R54A) [Zaccardi 2014]; 0.000079 mM for 1-(2-carboxyphenylamino)-1-deoxy-D-ribulose 5-phosphate (pH 7.0, 75°C, mutant enzyme N90A) [Zaccardi 2014]; 0.000088 mM for 1-(2-carboxyphenylamino)-1-deoxy-D-ribulose 5-phosphate (pH 7.0, 27°C, wild-type enzyme) [Zaccardi 2014]; 0.000095 mM for 1-(2-carboxyphenylamino)-1-deoxy-D-ribulose 5-phosphate (pH 7.0, 37°C, mutant enzyme R54A) [Zaccardi 2014]; 0.000107 mM for 1-(2-carboxyphenylamino)-1-deoxy-D-ribulose 5-phosphate (pH 7.0, 75°C, mutant enzyme R54A/N90Q) [Zaccardi 2014]; 0.000117 mM for 1-(2-carboxyphenylamino)-1-deoxy-D-ribulose 5-phosphate (pH 7.0, 75°C, mutant enzyme N90Q) [Zaccardi 2014]; 0.000132 mM for 1-(2-carboxyphenylamino)-1-deoxy-D-ribulose 5-phosphate (pH 7.0, 37°C, mutant enzyme N90Q) [Zaccardi 2014]; 0.000145 mM for 1-(2-carboxyphenylamino)-1-deoxy-D-ribulose 5-phosphate (pH 7.0, 25°C, mutant enzyme R54A) [Zaccardi 2014]; 0.0012 mM for 1-(2-carboxyphenylamino)-1-deoxy-D-ribulose 5-phosphate (pH 7.0, 75°C, mutant enzyme F89A) [Zaccardi 2014]; 0.000085 mM for 1-(2-carboxyphenylamino)-1-deoxy-D-ribulose 5-phosphate (wild-type, pH 7.5, 25°C) [Schlee 2018]; 0.000105 mM for 1-(2-carboxyphenylamino)-1-deoxy-D-ribulose 5-phosphate (wild-type, pH 7.5, 60°C) [Schlee 2018]; 0.0013 mM for 1-(2-carboxyphenylamino)-1-deoxy-D-ribulose 5-phosphate (mutant F246S, pH 7.5, 25°C) [Schlee 2018]
KM in Saccharolobus solfataricus: 0.0029 mM for 1-(2-carboxyphenylamino)-1-deoxy-D-ribulose 5-phosphate (mutant M237T, pH 7.5, 25°C) [Schlee 2018]; 0.0034 mM for 1-(2-carboxyphenylamino)-1-deoxy-D-ribulose 5-phosphate (mutant L236Q, pH 7.5, 25°C) [Schlee 2018]; 0.0217 mM for 1-(2-carboxyphenylamino)-1-deoxy-D-ribulose 5-phosphate (mutant G212E, pH 7.5, 25°C) [Schlee 2018]
kcat in Saccharolobus solfataricus: 0.033 s-1 for 1-(2-carboxyphenylamino)-1-deoxy-D-ribulose-5-phosphate (wild-type enzyme) [Stehlin 1997]; 0.041 s-1 for 1-(2-carboxyphenylamino)-1-deoxy-D-ribulose-5-phosphate (truncated mutant) [Stehlin 1997]; 3.15 s-1 for 1-(2-carboxyphenylamino)-1-deoxy-D-ribulose-5-phosphate (at 60°C) [Andreotti 1994]; 0.033 s-1 for 1-(2-carboxyphenylamino)-1-deoxy-D-ribulose 5-phosphate (pH 7.5, 25°C) [Hennig 1995]; 0.025 s-1 for 1-(2-carboxyphenylamino)-1-deoxy-D-ribulose-5-phosphate (wild-type, pH 7.5, 25°C) [Schneider 2005]; 0.028 s-1 for 1-(2-carboxyphenylamino)-1-deoxy-D-ribulose-5-phosphate (N-terminal deletion mutant lacking 26 amino acids, pH 7.5, 25°C) [Schneider 2005]; 0.038 s-1 for 1-(2-carboxyphenylamino)-1-deoxy-D-ribulose 5-phosphate (pH 7.5, 25°C, mutant enzyme D61C labeled with the fluorescent dye PyMPO) [Schlee 2012]; 0.04 s-1 for 1-(2-carboxyphenylamino)-1-deoxy-D-ribulose 5-phosphate (pH 7.5, 25°C, mutant enzyme R18C labeled with the fluorescent dye Alexa Fluor 555) [Schlee 2012]; 0.042 s-1 for 1-(2-carboxyphenylamino)-1-deoxy-D-ribulose 5-phosphate (pH 7.5, 25°C, mutant enzyme R18C labeled with the fluorescent dye PyMPO) [Schlee 2012]; 0.062 s-1 for 1-(2-carboxyphenylamino)-1-deoxy-D-ribulose 5-phosphate (pH 7.5, 25°C, wild-type enzyme) [Schlee 2012]; 0.065 s-1 for 1-(2-carboxyphenylamino)-1-deoxy-D-ribulose 5-phosphate (pH 7.5, 25°C, mutant enzyme D61C labeled with the fluorescent dye Alexa Fluor 555) [Schlee 2012]; 0.03 s-1 for 1-(2-carboxyphenylamino)-1-deoxy-D-ribulose-5-phosphate (pH 7.5, 25°C, wild-type enzyme) [Merz 2000]; 0.15 s-1 for 1-(2-carboxyphenylamino)-1-deoxy-D-ribulose-5-phosphate (pH 7.5, 37°C, wild-type enzyme) [Merz 2000]; 0.16 s-1 for 1-(2-carboxyphenylamino)-1-deoxy-D-ribulose-5-phosphate (pH 7.5, 37°C, mutant enzyme P2S) [Merz 2000]; 0.27 s-1 for 1-(2-carboxyphenylamino)-1-deoxy-D-ribulose-5-phosphate (pH 7.5, 25°C, mutant enzyme P2S/F246S) [Merz 2000]; 0.35 s-1 for 1-(2-carboxyphenylamino)-1-deoxy-D-ribulose-5-phosphate (pH 7.5, 37°C, mutant enzyme F246S) [Merz 2000]; 0.36 s-1 for 1-(2-carboxyphenylamino)-1-deoxy-D-ribulose-5-phosphate (pH 7.5, 37°C, mutant enzyme G212E) [Merz 2000]; 0.57 s-1 for 1-(2-carboxyphenylamino)-1-deoxy-D-ribulose-5-phosphate (pH 7.5, 25°C, mutant enzyme P2S/G212E) [Merz 2000]; 0.98 s-1 for 1-(2-carboxyphenylamino)-1-deoxy-D-ribulose-5-phosphate (pH 7.5, 60°C, wild-type enzyme) [Merz 2000]; 0.001 s-1 for 1-(2-carboxyphenylamino)-1-deoxy-D-ribulose 5-phosphate (pH 7.5, 75°C, mutant enzyme K53Q) [Zaccardi 2013]
kcat in Saccharolobus solfataricus: 0.007 s-1 for 1-(2-carboxyphenylamino)-1-deoxy-D-ribulose 5-phosphate (pH 7.5, 75°C, mutant enzyme E51Q) [Zaccardi 2013]; 0.06 s-1 for 1-(2-carboxyphenylamino)-1-deoxy-D-ribulose 5-phosphate (pH 7.5, 75°C, mutant enzyme K53R) [Zaccardi 2013]; 0.41 s-1 for 1-(2-carboxyphenylamino)-1-deoxy-D-ribulose 5-phosphate (pH 7.5, 75°C, mutant enzyme R182A) [Zaccardi 2013]; 0.67 s-1 for 1-(2-carboxyphenylamino)-1-deoxy-D-ribulose 5-phosphate (pH 7.5, 75°C, wild-type enzyme) [Zaccardi 2013]; 0.97 s-1 for 1-(2-carboxyphenylamino)-1-deoxy-D-ribulose 5-phosphate (pH 7.5, 75°C, mutant enzyme E210Q) [Zaccardi 2013]; 0.04 s-1 for 1-(2-carboxyphenylamino)-1-deoxy-D-ribulose 5-phosphate (pH 7.0, 25°C, mutant enzyme N90A) [Zaccardi 2014]; 0.06 s-1 for 1-(2-carboxyphenylamino)-1-deoxy-D-ribulose 5-phosphate (pH 7.0, 75°C, mutant enzyme F89A) [Zaccardi 2014]; 0.16 s-1 for 1-(2-carboxyphenylamino)-1-deoxy-D-ribulose 5-phosphate (pH 7.0, 25°C, wild-type enzyme) [Zaccardi 2014]; 0.16 s-1 for 1-(2-carboxyphenylamino)-1-deoxy-D-ribulose 5-phosphate (pH 7.0, 25°C, mutant enzyme R54A) [Zaccardi 2014]; 0.17 s-1 for 1-(2-carboxyphenylamino)-1-deoxy-D-ribulose 5-phosphate (pH 7.0, 37°C, mutant enzyme N90A) [Zaccardi 2014]; 0.19 s-1 for 1-(2-carboxyphenylamino)-1-deoxy-D-ribulose 5-phosphate (pH 7.0, 37°C, mutant enzyme R54A/N90Q) [Zaccardi 2014]; 0.3 s-1 for 1-(2-carboxyphenylamino)-1-deoxy-D-ribulose 5-phosphate (pH 7.0, 37°C, mutant enzyme N90Q) [Zaccardi 2014]; 0.35 s-1 for 1-(2-carboxyphenylamino)-1-deoxy-D-ribulose 5-phosphate (pH 7.0, 37°C, mutant enzyme R54A) [Zaccardi 2014]; 0.42 s-1 for 1-(2-carboxyphenylamino)-1-deoxy-D-ribulose 5-phosphate (pH 7.0, 37°C, wild-type enzyme) [Zaccardi 2014]; 0.51 s-1 for 1-(2-carboxyphenylamino)-1-deoxy-D-ribulose 5-phosphate (pH 7.0, 75°C, mutant enzyme R54A/N90Q) [Zaccardi 2014]; 0.55 s-1 for 1-(2-carboxyphenylamino)-1-deoxy-D-ribulose 5-phosphate (pH 7.0, 75°C, mutant enzyme N90A) [Zaccardi 2014]; 0.67 s-1 for 1-(2-carboxyphenylamino)-1-deoxy-D-ribulose 5-phosphate (pH 7.0, 75°C, wild-type enzyme) [Zaccardi 2014]; 0.89 s-1 for 1-(2-carboxyphenylamino)-1-deoxy-D-ribulose 5-phosphate (pH 7.0, 75°C, mutant enzyme N90Q) [Zaccardi 2014]; 1.2 s-1 for 1-(2-carboxyphenylamino)-1-deoxy-D-ribulose 5-phosphate (pH 7.0, 75°C, mutant enzyme R54A) [Zaccardi 2014]; 0.11 s-1 for 1-(2-carboxyphenylamino)-1-deoxy-D-ribulose 5-phosphate (wild-type, pH 7.5, 25°C) [Schlee 2018]; 0.16 s-1 for 1-(2-carboxyphenylamino)-1-deoxy-D-ribulose 5-phosphate (mutant G212E, pH 7.5, 25°C) [Schlee 2018]
kcat in Saccharolobus solfataricus: 0.2 s-1 for 1-(2-carboxyphenylamino)-1-deoxy-D-ribulose 5-phosphate (mutant L236Q, pH 7.5, 25°C) [Schlee 2018]; 0.23 s-1 for 1-(2-carboxyphenylamino)-1-deoxy-D-ribulose 5-phosphate (mutant M237T, pH 7.5, 25°C) [Schlee 2018]; 0.32 s-1 for 1-(2-carboxyphenylamino)-1-deoxy-D-ribulose 5-phosphate (mutant F246S, pH 7.5, 25°C) [Schlee 2018]; 2.1 s-1 for 1-(2-carboxyphenylamino)-1-deoxy-D-ribulose 5-phosphate (wild-type, pH 7.5, 60°C) [Schlee 2018]
kcat/KM in Saccharolobus solfataricus: 1.36 mM-1 s-1 for 1-(2-carboxyphenylamino)-1-deoxy-D-ribulose 5-phosphate (pH 7.5, 25°C) [Hennig 1995]; 596 mM-1 s-1 for 1-(2-carboxyphenylamino)-1-deoxy-D-ribulose 5-phosphate (pH 7.5, 25°C, mutant enzyme D61C labeled with the fluorescent dye Alexa Fluor 555) [Schlee 2012]; 826 mM-1 s-1 for 1-(2-carboxyphenylamino)-1-deoxy-D-ribulose 5-phosphate (pH 7.5, 25°C, mutant enzyme D61C labeled with the fluorescent dye PyMPO) [Schlee 2012]; 840 mM-1 s-1 for 1-(2-carboxyphenylamino)-1-deoxy-D-ribulose 5-phosphate (pH 7.5, 25°C, mutant enzyme R18C labeled with the fluorescent dye PyMPO) [Schlee 2012]; 888 mM-1 s-1 for 1-(2-carboxyphenylamino)-1-deoxy-D-ribulose 5-phosphate (pH 7.5, 25°C, mutant enzyme R18C labeled with the fluorescent dye Alexa Fluor 555) [Schlee 2012]; 1215 mM-1 s-1 for 1-(2-carboxyphenylamino)-1-deoxy-D-ribulose 5-phosphate (pH 7.5, 25°C, wild-type enzyme) [Schlee 2012]; 100 mM-1 s-1 for 1-(2-carboxyphenylamino)-1-deoxy-D-ribulose-5-phosphate (pH 7.5, 25°C, mutant enzyme P2S/G212E) [Merz 2000]; 100 mM-1 s-1 for 1-(2-carboxyphenylamino)-1-deoxy-D-ribulose-5-phosphate (pH 7.5, 37°C, mutant enzyme G212E) [Merz 2000]; 600 mM-1 s-1 for 1-(2-carboxyphenylamino)-1-deoxy-D-ribulose-5-phosphate (pH 7.5, 25°C, mutant enzyme P2S/F246S) [Merz 2000]; 750 mM-1 s-1 for 1-(2-carboxyphenylamino)-1-deoxy-D-ribulose-5-phosphate (pH 7.5, 25°C, wild-type enzyme) [Merz 2000]; 900 mM-1 s-1 for 1-(2-carboxyphenylamino)-1-deoxy-D-ribulose-5-phosphate (pH 7.5, 37°C, mutant enzyme F246S) [Merz 2000]; 3000 mM-1 s-1 for 1-(2-carboxyphenylamino)-1-deoxy-D-ribulose-5-phosphate (pH 7.5, 37°C, wild-type enzyme) [Merz 2000]; 3200 mM-1 s-1 for 1-(2-carboxyphenylamino)-1-deoxy-D-ribulose-5-phosphate (pH 7.5, 37°C, mutant enzyme P2S) [Merz 2000]; 14200 mM-1 s-1 for 1-(2-carboxyphenylamino)-1-deoxy-D-ribulose-5-phosphate (pH 7.5, 60°C, wild-type enzyme) [Merz 2000]; 30 mM-1 s-1 for 1-(2-carboxyphenylamino)-1-deoxy-D-ribulose 5-phosphate (pH 7.5, 75°C, mutant enzyme K53R) [Zaccardi 2013]; 380 mM-1 s-1 for 1-(2-carboxyphenylamino)-1-deoxy-D-ribulose 5-phosphate (pH 7.5, 75°C, mutant enzyme R182A) [Zaccardi 2013]; 540 mM-1 s-1 for 1-(2-carboxyphenylamino)-1-deoxy-D-ribulose 5-phosphate (pH 7.5, 75°C, mutant enzyme E51Q) [Zaccardi 2013]; 2500 mM-1 s-1 for 1-(2-carboxyphenylamino)-1-deoxy-D-ribulose 5-phosphate (pH 7.5, 75°C, mutant enzyme E210Q) [Zaccardi 2013]; 15230 mM-1 s-1 for 1-(2-carboxyphenylamino)-1-deoxy-D-ribulose 5-phosphate (pH 7.5, 75°C, wild-type enzyme) [Zaccardi 2013]
kcat/KM in Saccharolobus solfataricus: 50 mM-1 s-1 for 1-(2-carboxyphenylamino)-1-deoxy-D-ribulose 5-phosphate (pH 7.0, 75°C, mutant enzyme F89A) [Zaccardi 2014]; 1000 mM-1 s-1 for 1-(2-carboxyphenylamino)-1-deoxy-D-ribulose 5-phosphate (pH 7.0, 25°C, mutant enzyme N90A) [Zaccardi 2014]; 2200 mM-1 s-1 for 1-(2-carboxyphenylamino)-1-deoxy-D-ribulose 5-phosphate (pH 7.0, 25°C, mutant enzyme R54A) [Zaccardi 2014]; 2200 mM-1 s-1 for 1-(2-carboxyphenylamino)-1-deoxy-D-ribulose 5-phosphate (pH 7.0, 25°C, wild-type enzyme) [Zaccardi 2014]; 2300 mM-1 s-1 for 1-(2-carboxyphenylamino)-1-deoxy-D-ribulose 5-phosphate (pH 7.0, 37°C, mutant enzyme N90A) [Zaccardi 2014]; 2300 mM-1 s-1 for 1-(2-carboxyphenylamino)-1-deoxy-D-ribulose 5-phosphate (pH 7.0, 37°C, mutant enzyme N90Q) [Zaccardi 2014]; 3700 mM-1 s-1 for 1-(2-carboxyphenylamino)-1-deoxy-D-ribulose 5-phosphate (pH 7.0, 37°C, mutant enzyme R54A) [Zaccardi 2014]; 4800 mM-1 s-1 for 1-(2-carboxyphenylamino)-1-deoxy-D-ribulose 5-phosphate (pH 7.0, 37°C, wild-type enzyme) [Zaccardi 2014]; 4800 mM-1 s-1 for 1-(2-carboxyphenylamino)-1-deoxy-D-ribulose 5-phosphate (pH 7.0, 75°C, mutant enzyme R54A/N90Q) [Zaccardi 2014]; 7000 mM-1 s-1 for 1-(2-carboxyphenylamino)-1-deoxy-D-ribulose 5-phosphate (pH 7.0, 75°C, mutant enzyme N90A) [Zaccardi 2014]; 7600 mM-1 s-1 for 1-(2-carboxyphenylamino)-1-deoxy-D-ribulose 5-phosphate (pH 7.0, 75°C, mutant enzyme N90Q) [Zaccardi 2014]; 8200 mM-1 s-1 for 1-(2-carboxyphenylamino)-1-deoxy-D-ribulose 5-phosphate (pH 7.0, 37°C, mutant enzyme R54A/N90Q) [Zaccardi 2014]; 15000 mM-1 s-1 for 1-(2-carboxyphenylamino)-1-deoxy-D-ribulose 5-phosphate (pH 7.0, 75°C, wild-type enzyme) [Zaccardi 2014]; 16000 mM-1 s-1 for 1-(2-carboxyphenylamino)-1-deoxy-D-ribulose 5-phosphate (pH 7.0, 75°C, mutant enzyme R54A) [Zaccardi 2014]; 10 mM-1 s-1 for 1-(2-carboxyphenylamino)-1-deoxy-D-ribulose 5-phosphate (mutant G212E, pH 7.5, 25°C) [Schlee 2018]; 60 mM-1 s-1 for 1-(2-carboxyphenylamino)-1-deoxy-D-ribulose 5-phosphate (mutant L236Q, pH 7.5, 25°C) [Schlee 2018]; 80 mM-1 s-1 for 1-(2-carboxyphenylamino)-1-deoxy-D-ribulose 5-phosphate (mutant M237T, pH 7.5, 25°C) [Schlee 2018]; 240 mM-1 s-1 for 1-(2-carboxyphenylamino)-1-deoxy-D-ribulose 5-phosphate (mutant F246S, pH 7.5, 25°C) [Schlee 2018]; 1180 mM-1 s-1 for 1-(2-carboxyphenylamino)-1-deoxy-D-ribulose 5-phosphate (wild-type, pH 7.5, 25°C) [Schlee 2018]; 20000 mM-1 s-1 for 1-(2-carboxyphenylamino)-1-deoxy-D-ribulose 5-phosphate (wild-type, pH 7.5, 60°C) [Schlee 2018]
Post-translational modification in Saccharolobus solfataricus: kinetic studies of folding mechanism [Forsyth 2002]
Variants in Saccharolobus solfataricus: mutant enzyme with deletion of 8 terminal residues is soluble and has the same turnover number as the wild-type protein but a 220-fold greater Km-value [Stehlin 1997]; deletion of N-terminal 26 amino acids, unchanged oligomerzation states and turnover numbers, increase in Km-value for 1-(2-carboxyphenylamino)-1-deoxy-D-ribulose-5-phosphate, decrease in resistance towards unfolding induced by heat and guanidinium chloride [Schneider 2005]; D61C (kcat/Km for 1-(2-carboxyphenylamino)-1-deoxy-D-ribulose 5-phosphate is about 1.5fold lower than the wild-type value) [Schlee 2012]; R18C (kcat/Km for 1-(2-carboxyphenylamino)-1-deoxy-D-ribulose 5-phosphate is about 1.5fold lower than the wild-type value) [Schlee 2012]; F246S (about 2fold increase in turnover-number, 8fold increase in KM-value, decrease in kcat/Km) [Merz 2000]; G212E (about 2fold increase in turnover-number, 100fold increase Km-value, decrease in kcat/Km. Mutant enzyme is about as thermostable as wild-type enzyme) [Merz 2000]; M237T (kcat/Km of 1-(2-carboxyphenylamino)-1-deoxy-D-ribulose-5-phosphate is fold than wild-type value) [Merz 2000]; P2S (slight increase in kcat/Km (substrate: 1-(2-carboxyphenylamino)-1-deoxy-D-ribulose-5-phosphate). Mutant enzyme is about as thermostable as wild-type enzyme) [Merz 2000]; P2S/F246S (about 2fold increase in turnover-number, 8fold increase in KM-value, decrease in kcat/Km) [Merz 2000]; P2S/G212E (about 4fold increase in turnover-number,200fold increase in Km-valuer, decrease in kcat/Km) [Merz 2000]; E210Q (kcat/Km for 1-(2-carboxyphenylamino)-1-deoxy-D-ribulose 5-phosphate is 6fold lower than wild-type value) [Zaccardi 2013]; E51Q (kcat/Km for 1-(2-carboxyphenylamino)-1-deoxy-D-ribulose 5-phosphate is 28fold lower than wild-type value) [Zaccardi 2013]; K53Q (low activity, kcat is 570fold lower than wild-type value) [Zaccardi 2013]; K53R (kcat/Km for 1-(2-carboxyphenylamino)-1-deoxy-D-ribulose 5-phosphate is 500fold lower than wild-type value) [Zaccardi 2013]; R182A (kcat/Km for 1-(2-carboxyphenylamino)-1-deoxy-D-ribulose 5-phosphate is 39fold lower than wild-type value) [Zaccardi 2013]; F89A (approximately 24fold increase in the KM-value, eleven-fold decrease in the maximum turnover rate) [Zaccardi 2014]; N90A (loss of the descending limb in the pH rate profile, 5-fold decrease in kcat at 25°C, but at higher temperatures (i.e. 75°C), the kinetic parameters for the N90A mutant enzyme closer to wild-type enzyme. Mutant enzyme has substantially reduced solvent deuterium kinetic isotope effects compared to wild-type enzyme at 75°C. 2fold decrease in the rate of thermal inactivation at 90°C as compared to wild-type enzyme) [Zaccardi 2014]
Variants in Saccharolobus solfataricus: N90Q (the steady-state kinetics for the mutant enzyme are substantially decreased compared to wild-type enzyme at lower temperatures, but kcat of the N90Q variant approaches that of wild-type enzyme at higher temperatures. The solvent deuterium kinetic isotope effects on kcat is also substantially reduced compared to wild-type enzyme. 2fold decrease in the rate of thermal inactivation at 90°C) [Zaccardi 2014]; R54A (mutation does not result in any substantial change to the steady-state kinetic parameters at any of the temperatures assayed (25°C, 37°C, 75°C). At 75°C, the mutant enzyme shows a small increase to kcat (about 1.8 fold) compared to wild-type enzyme. Mutant enzyme has substantially reduced solvent deuterium kinetic isotope effects compared to wild-type enzyme at 75°C. Thermal inactivation constant at 90°C is similar to wild-typ enzyme) [Zaccardi 2014]; R54A/N90A (the R54A/N90A double substitution are not additive with the effects of the R54A and N90A single substitutions suggesting some type of thermodynamic coupling between these residues) [Zaccardi 2014]; F246S (mutation at C-terminus, increases flexibility) [Schlee 2018]; G212E (mutation interferes with phosphate binding) [Schlee 2018]; L236Q (mutation destabilizes helix alpha8') [Schlee 2018]; M237T (mutation destabilizes helix alpha8') [Schlee 2018]; R64A/D65A (mutation disrupts interactions on the C-terminal side of the beta1alpha1 loop and decreases catalytic efficiency, slows down the dehydration step and quenches loop dynamics) [O'Rourke 2016]; R64A/D65A/N90A (mutation leads to new micros-ms timescale loop dynamics and makes the ring-closure step rate-determining once again) [O'Rourke 2016]
Subunits in Saccharolobus solfataricus: monomer (1 * 27000, SDS-PAGE) [Andreotti 1994]; monomer (1 * 28566, calculation from nucleotide sequence) [Andreotti 1994]; x * 28600, SDS-PAGE [Hennig 1995]; monomer (1 * 26400, N-terminal deletion mutant lacking 26 amino acids, 1 * 28600, wild-type, calculated) [Schneider 2005]
Molecular weight in Saccharolobus solfataricus: 21000 Da (gel filtration) [Andreotti 1994]; 27000 Da (1 * 27000, SDS-PAGE) [Andreotti 1994]; 28566 Da (1 * 28566, calculation from nucleotide sequence) [Andreotti 1994]; 28600 Da (x * 28600, SDS-PAGE) [Hennig 1995]; 23500 Da (gel filtration, N-terminal deletion mutant lacking 26 amino acids) [Schneider 2005]; 26300 Da (gel filtration, wild-type) [Schneider 2005]; 26400 Da (1 * 26400, N-terminal deletion mutant lacking 26 amino acids, 1 * 28600, wild-type, calculated) [Schneider 2005]; 28600 Da (1 * 26400, N-terminal deletion mutant lacking 26 amino acids, 1 * 28600, wild-type, calculated) [Schneider 2005]
pH optimum in Saccharolobus solfataricus: 7.5 (assay at) [Hennig 1995, Zaccardi 2013]; 7.5 (assay) [Schlee 2012]
Temperature optimum in Saccharolobus solfataricus: 84 °C [Andreotti 1994]; 25 °C (assay at) [Hennig 1995, Schlee 2012]; 75 °C (assay) [Zaccardi 2013]
pH stability in Saccharolobus solfataricus: melting temperature is higher at alkaline that at neutral pH [Andreotti 1997]
Thermal stability in Saccharolobus solfataricus: melting temperature is higher at alkaline that at neutral pH [Andreotti 1997]; 80 °C (first-order kinetic constant at pH 6.5, pH 8.0 and pH 9.5: 0.020 per min) [Andreotti 1997]; 75 °C (90 min, 50% loss of activity) [Andreotti 1994]; 80 °C (20 min, 50% loss of activity) [Andreotti 1994]; the higher stability of the indole-3-glycerol phosphate synthase from Sulfolobus solfataricus compared to indole-3-glycerol phosphate synthase from Escherichia coli seems to be the result of several improved interactions. These include a larger number of salt bridges, stabilization of alpha helices and strengthening of both polypeptide chain termini and solvent-exposed loops [Hennig 1995]; 89 °C (half-life: 4.4 min) [Hennig 1995]; 75 °C (half-life of wild-type, 123 min, half-life of N-terminal deletion mutant lacking 26 amino acids, 2.9 min) [Schneider 2005]; 86.5 °C (in 0.05 M potassium phosphate at pH 7.5. Half-life of wild-type enzyme: 46 min, half-life of mutant enzyme P2S: 18 min, hal-life of mutant enzyme F246S 1 min, half-life of mutant enzyme G212E: 38 min, half-life of mutant enzyme P2S/F246S: less than 0.1 min, half-life of mutant enzyme P2S/G212E: 19 min) [Merz 2000]; 90 °C (mutant enzyme N90A shows 2fold decrease in the rate of thermal inactivation at 90°C as compared to wild-type enzyme. Thermal inactivation constant of muta t enzymes N90A or N90Q at 90°C is similar to wild-type enzyme) [Zaccardi 2014]
Stability in Saccharolobus solfataricus: guanidinium-induced denaturation. Unfolding mechanism closely approaches a two-state model at pH 7.0 and a more complex mechanism at pH 9.0 [Andreotti 1997]; the higher stability of the enzyme from Sulfolobus solfataricus compared with the enzyme from E. coli seems to be the result of several improved interactions. Including a large number of salt bridges, stabilization of alpha-helices and strengthening of both polypeptide chain termini and solvent-exposed loops [Hennig 1995]; half-life after trypsinolysis in 0.1 M Tris acetate at pH 7.8 and 25°C: wild-type enzyme (120 min), mutant enzyme P2S (60 min), mutant enzyme F246S (40 min), mutant enzyme G212E (40 min), mutant enzyme P2S/F246S (8 min), mutant enzyme P2S/G212E (15 min) [Merz 2000]; the enzyme is strongly stabilized in phosphate buffer (t1/2: 46 min at 87°C) in comparison to HEPPS buffer (t1/2: 4.4 min at 89°C) [Merz 2000]
Organic solvents in Saccharolobus solfataricus: urea (the structure of partially folded states of the enzyme is assessed by hydrogen exchange mass spectrometry and Gรถ model simulations. HX-MS analysis of the peptic peptides derived from the pulse-labeled product of the submillisecond folding reaction from the urea-denatured state reveal strong protection in the (betaalpha)4 region, modest protection in the neighboring (betaalpha)1ย3 and (betaalpha)5beta6 segments and no significant protection in the remaining N and C-terminal segments. The results demonstrate that this species is not a collapsed form of the unfolded state under native-favoring conditions nor is it the native state formed via fast-track folding) [Gu 2007b]
Crystal structure in Saccharolobus solfataricus: crystal packing seems to be influenced by ionic strength of the solvent [Kn๖chel 1996]; 2.0 A structure [Hennig 1995]; vapour diffusion method in hanging drops, the 2.0 A crystal structure is determined and compared with the known 2.0 A structure of the IGPS domain of the bifunctional enzyme from Escherichia coli. Both enzymes have only 30% sequence identity, but share high structural similarity [Hennig 1995]; in complex with substrate 1-(2-carboxyphenylamino)-1-deoxy-D-ribulose-5-phosphate, with a substrate analogue, and with product indole-3-glycerol phosphate [Hennig 2002]; N-terminal deletion mutant lacking 26 amino acids, structure of core is unchanged compared to wild-type [Schneider 2005]; mutagenesis data and crystal structure analysis of IGPS from Sulfolobus solfataricus allows for the formulation of a plausible chemical mechanism of the reaction [Schlee 2012]; molecular dynamics simulations of wild-type at 25°C in the apo form and in the presence of the substrate [Schlee 2018]
Cloning in Saccharolobus solfataricus: expression in Escherichia coli [Schlee 2012]
Purification in Saccharolobus solfataricus: final step with Superdex-75 gel filtration [Gu 2007a]
Renaturation in Saccharolobus solfataricus: initiated by rapid 11fold dilution in refolding buffer (10 mM phosphate pH 7.8 and 25ยฐC) [Gu 2007b]
Names used in Saccharolobus solfataricus: indole-3-glycerol phosphate synthase [Hennig 1995, Gu 2007a, Gu 2007b]; sIGPS [Hennig 1995, Schlee 2012]; IGPS [Gu 2007a, Gu 2007b, Merz 2000, Zaccardi 2013, Zaccardi 2014]; IGP synthase [Merz 2000]; Indoleglycerol phosphate synthase [Merz 2000]; TrpC [Merz 2000, O'Rourke 2016]; SSO0895 (locus name) [O'Rourke 2016]

References:
[Stehlin 1997] Stehlin, C.; Dahm, A.; Kirschner, K. Deletion mutagenesis as a test of evolutionary relatedness of indoleglycerol phosphate synthase with other TIM barrel enzymes (1997), FEBS Lett., 403, 268-272.
[Andreotti 1997] Andreotti, G.; Cubellis, M.V.; di Palo, M.; Fessas, D.; Sannia, G.; Marino, G. Stability of a thermophilic TIM-barrel enzyme: indole-3-glycerol phosphate synthase from the thermophilic archaeon Sulfolobus solfataricus (1997), Biochem. J., 323, 259-264.
[Andreotti 1994] Andreotti, G.; Tutino, M.L.; Sannia, G.; Marino, G.; Cubellis, M.V. Indole-3-glycerol-phosphate synthase from Sulfolobus solfataricus as a model for studying thermostable TIM-barrel enzymes (1994), Biochim. Biophys. Acta, 1208, 310-315.
[Kn๖chel 1996] Kn๖chel, T.R.; Hennig, M.; Merz, A.; Darimont, B.; Kirschner, K.; Jansonius, J.N. The crystal structure of indole-3-glycerol phosphate synthase from hyperthermophilic archaeon Sulfolobus solfataricus in three different crystal forms: effects of ionic strength (1996), J. Mol. Biol., 262, 502-515.
[Hennig 1995] Hennig, M.; Darimont, B.; Sterner, R.; Kirschner, K.; Jansonius, J.N. 2.0 A structure of indole-3-glycerol phosphate synthase from the hyperthermophile Sulfolobus solfataricus: possible determinants of protein stability (1995), Structure, 3, 1295-1306.
[Hennig 2002] Hennig, M.; Darimont, B.D.; Jansonius, J.N.; Kirschner, K. The catalytic mechanism of indole-3-glycerol phosphate synthase: crystal structures of complexes of the enzyme from Sulfolobus solfataricus with substrate analogue, substrate, and product (2002), J. Mol. Biol., 319, 757-766.
[Forsyth 2002] Forsyth, W.R.; Matthews, C.R. Folding mechanism of indole-3-glycerol phosphate synthase from Sulfolobus solfataricus: a test of the conservation of folding mechanisms hypothesis in (beta(alpha))(8) barrels (2002), J. Mol. Biol., 320, 1119-1133.
[Schneider 2005] Schneider, B.; Knochel, T.; Darimont, B.; Hennig, M.; Dietrich, S.; Babinger, K.; Kirschner, K.; Sterner, R. Role of the N-terminal extension of the (betaalpha)(8)-barrel enzyme indole-3-glycerol phosphate synthase for its fold, stability, and catalytic activity (2005), Biochemistry, 44, 16405-16412.
[Mazumder-Shivakumar 2004a] Mazumder-Shivakumar, D.; Kahn, K.; Bruice, T.C. Computational study of the ground state of thermophilic indole glycerol phosphate synthase: structural alterations at the active site with temperature (2004), J. Am. Chem. Soc., 126, 5936-5937.
[Mazumder-Shivakumar 2004b] Mazumder-Shivakumar, D.; Bruice, T.C. Molecular dynamics studies of ground state and intermediate of the hyperthermophilic indole-3-glycerol phosphate synthase (2004), Proc. Natl. Acad. Sci. USA, 101, 14379-14384.
[Gu 2007a] Gu, Z.; Zitzewitz, J.A.; Matthews, C.R. Mapping the structure of folding cores in TIM barrel proteins by hydrogen exchange mass spectrometry: the roles of motif and sequence for the indole-3-glycerol phosphate synthase from Sulfolobus solfataricus (2007), J. Mol. Biol., 368, 582-594.
[Gu 2007b] Gu, Z.; Rao, M.K.; Forsyth, W.R.; Finke, J.M.; Matthews, C.R. Structural analysis of kinetic folding intermediates for a TIM barrel protein, indole-3-glycerol phosphate synthase, by hydrogen exchange mass spectrometry and Go model simulation (2007), J. Mol. Biol., 374, 528-546.
[Schlee 2012] Schlee, S.; Dietrich, S.; Kurcon, T.; Delaney, P.; Goodey, N.M.; Sterner, R. Kinetic mechanism of indole-3-glycerol phosphate synthase (2012), Biochemistry, 52, 132-142.
[Merz 2000] Merz, A.; Yee, M.C.; Szadkowski, H.; Pappenberger, G.; Crameri, A.; Stemmer, W.P.; Yanofsky, C.; Kirschner, K. Improving the catalytic activity of a thermophilic enzyme at low temperatures (2000), Biochemistry, 39, 880-889.
[Zaccardi 2013] Zaccardi, M.J.; Yezdimer, E.M.; Boehr, D.D. Functional identification of the general acid and base in the dehydration step of indole-3-glycerol phosphate synthase catalysis (2013), J. Biol. Chem., 288, 26350-26356.
[Zaccardi 2014] Zaccardi, M.J., O'Rourke, K.F.; Yezdimer, E.M.; Loggia, L.J.; Woldt, S.; Boehr, D.D. Loop-loop interactions govern multiple steps in indole-3-glycerol phosphate synthase catalysis (2014), Protein Sci., 23, 302-311.
[Schlee 2018] Schlee, S.; Klein, T.; Schumacher, M.; Nazet, J.; Merkl, R.; Steinhoff, H.J.; Sterner, R. Relationship of Catalysis and Active Site Loop Dynamics in the (betaalpha)8 barrel enzyme indole-3-glycerol phosphate synthase (2018), Biochemistry, 57, 3265-3277 .
[O'Rourke 2016] O'Rourke, K.; Jelowicki, A.; Boehr, D. Controlling active site loop dynamics in the (beta/alpha)8 barrel enzyme indole-3-glycerol phosphate synthase (2016), Catalysts, 6, 129 .